Organism: Homo sapiens

Regulation collected from pathway and interaction resources:
1. CD27 (CD27 antigen) acts on [this gene product] [BioGRID, HINT, HPMR, HPRD, Ramilowski2015, Wojtowicz2020; PMID 21917027, 33961781, 34419446, 8120384, 15723067, 7479974, 8186199, 8580829, 9767422, 9862673]
2. IL10 (Interleukin-10) acts on [this gene product] [Cellinker; PMID 9767422]
3. RFX1 (MHC class II regulatory factor RFX1) represses transcription of [this gene product] [ExTRI, NTNU.Curated, TRRUST, DoRothEA confidence D; PMID 20223637, 21192791]
4. FOXO1 (Forkhead box protein O1) induces transcription of [this gene product] [TFactS; PMID 15632117]
5. TP73 (Tumor protein p73) regulates transcription of [this gene product] [HTRIdb; PMID 21245298]

Intercellular roles and location: adhesion, cell adhesion, cell surface, cell surface ligand, extracellular, intracellular, ligand, plasma membrane, secreted, transmembrane, transmembrane predicted

Target: CD70
Identifier: P32970
Protein name: CD70 antigen